Organism: Shewanella sp MR-7
Source: RegPrecise 3
Regulator type: RNA regulatory element
Size: 7 genes in 1 operons
Method: comparative genomics reconstruction; positions are relative to the first gene's start codon

Regulated operons:
- moaA-moaC-moaD-moaE-modA-modB-modC. Element: ACGAATGACGGTTCT... at -89 (score 95.8). Genes: moaA (Shewmr7_3748): Molybdenum cofactor biosynthesis protein MoaA; moaC (Shewmr7_3747): Molybdenum cofactor biosynthesis protein MoaC; moaD (Shewmr7_3746): Molybdenum cofactor biosynthesis protein MoaD; moaE (Shewmr7_3745): Molybdenum cofactor biosynthesis protein MoaE; modA (Shewmr7_3744): Molybdenum ABC transporter, periplasmic molybdenum-binding protein ModA (TC 3.A.1.8.1); modB (Shewmr7_3743): Molybdenum ABC transporter, permease protein (TC 3.A.1.8.1); modC (Shewmr7_3742): Molybdenum ABC transporter, ATP-binding protein (TC 3.A.1.8.1).

Regulon: MOCO_RNA_motif regulon
Biological process: Molybdopterin biosynthesis; Molybdenum homeostasis
Effector: Molybdenum
Regulator family: RF01055
Regulog: MOCO_RNA_motif - Shewanellaceae
